A mathematical model

Component x
  values: x = 5, r1 = 0.15 rate, r2 = 0.12 rate, c1 = 0.1 rate
  d(x)/dtime = z * (r1 * y + (-r2) * x + c1)
Component y
  values: y = 0, r3 = 0.05 rate, r4 = 0.03 rate, c2 = 0.1 rate, c3 = 0.005 rate
  d(y)/dtime = epsilon * (r3 / z + (-r4) * x + c2 + c3 * u)
Component z
  values: z = 1, r5 = 0.09 rate, r6 = 0.1 rate, r7 = 0.05 rate, z_ = 1.01, y_ = 1.08, delta = 0.01
  d(z)/dtime = epsilon * delta * (r5 * (y - y_) * (z_ - z) + r6 * z * (z_ - z) - r7 * z)
Component u
  values: u = 1, omega = 0.05 rate, v = 0
  d(u)/dtime = (-omega) * v
  d(v)/dtime = omega * u
Component model_constants
  values: epsilon = 0.1

This is Modeling insulin kinetics: responses to a single oral glucose administration or ambulatory-fed conditions (CellML model, repository ModelEngineering/ExplorerSB).

Publication: PMID 11226623

Please note that this particular variant of the model is an extension of the basic core model. To the three variables described in the core model: plasma insulin concentration (x), glucose concentration (y) and the density of the pancreatic beta cells (z), a fourth variable (u) is added which describes the temporal glucose absorption by the gastrointestinal tract (equations 30-34). Parameter values have been taken from the legend of figure 3. The model runs in COR and OpenCell and the units are consistent throughout, however the CellML model does not recreate the published results.
ABSTRACT: This paper presents a nonlinear mathematical model of the glucose-insulin feedback system, which has been extended to incorporate the beta-cells' function on maintaining and regulating plasma insulin level in man. Initially, a gastrointestinal absorption term for glucose is utilized to effect the glucose absorption by the intestine and the subsequent release of glucose into the bloodstream, taking place at a given initial rate and falling off exponentially with time. An analysis of the model is carried out by the singular perturbation technique in order to derive boundary conditions on the system parameters which identify, in particular, the existence of limit cycles in our model system consistent with the oscillatory patterns often observed in clinical data. We then utilize a sinusoidal term to incorporate the temporal absorption of glucose in order to study the responses in the patients under ambulatory-fed conditions. A numerical investigation is carried out in this case to construct a bifurcation diagram to identify the ranges of parametric values for which chaotic behavior can be expected, leading to interesting biological interpretations.
model diagram Schematic diagram of the pancreatic beta-cells. Glucose production is by beta-cells and uptake is by gastrointestinal cells. Beta-cell formation and loss represent the rates at which beta-cells replicate and die.
The original paper reference is cited below:
Modeling insulin kinetics: responses to a single oral glucose administration or ambulatory-fed conditions. Yongwimon Lenbury, Sitipong Ruktamatakul, and Somkid Amornsamarnkul, 2001, Mathematical Biosciences, 59, 15-25. PubMed ID: 11226623